Kinase: Cdk4 (cyclin dependent kinase 4)
Species: Mus musculus
Database: PhosphoSitePlus kinase-substrate dataset
Notation: residue and position, then seven residues on each side, with modifiable residues in lower case

Substrates (7):
- Atoh1 (atonal bHLH transcription factor 1): S309 MMAQKDLsPsLPGGI (in vitro); S309 MMAQKDLsPsLPGGI (in vivo, human kinase)
- Cebpa (CCAAT/enhancer binding protein alpha): S193 PPPHPHAsPAHLAAP (in vivo and in vitro); S193 PPPHPHAsPAHLAAP (in vivo and in vitro, human kinase)
- Celf1 (CUGBP, Elav-like family member 1): S302 TSSGSSPsSSSSNSV (in vitro, human kinase)
- Gata4 (GATA binding protein 4): S160 GFAGSYSsPYPAYMA in GATA-N (in vitro, human kinase)
- Irs2 (insulin receptor substrate 2): S388 sVAGsPLsPGPVRAP (in vivo); S388 sVAGsPLsPGPVRAP (in vitro, human kinase); S1226 GCPGGSSsPMRRETS (in vitro, human kinase)
- Rb1 (RB transcriptional corepressor 1): T819 LPtPtKMtPRSRILV in Rb_C (in vivo); S804 IyIsPLksPyKIsEG in Rb_C (in vivo); S243 AAIPINGsPRtPRRG (in vivo); T246 PINGsPRtPRRGQNR (in vivo); S800 PGGNIyIsPLksPyK in Rb_C (in vivo); S804 IyIsPLksPyKIsEG in Rb_C (in vivo, human kinase); S800 PGGNIyIsPLksPyK in Rb_C (in vivo, human kinase)
- Ubtf (upstream binding transcription factor, RNA polymerase I): S484 DRGKLPEsPKRAEEI in HMG_box_5 (in vivo)
